Text mining of the figure suggests these Homo sapiens genes: EIF3E

Caption: Computed reaction energy profiles for the oxidation of BA under various conditions. A) Aerobic pathway catalyzed by the [Bi2Br9]3− cluster. B) Anaerobic pathway catalyzed by the [Bi2Br9]3− cluster. C) Aerobic pathway catalyzed by the halide‐deficient [Bi2Br8]2− cluster. D) Aerobic pathway in the absence of a catalytic surface (noncatalyzed reference). All relative energies are reported in kcal mol−1 and correspond to gas‐phase optimized geometries, with single‐point energy corrections computed in ACN using the CPCM solvation model. Intermediates and transition states are labeled accordingly to facilitate comparison across different mechanistic scenarios
Paper: Lighting the Way: Unveiling the Mechanisms of the Photoinduced Benzyl Alcohol Oxidation Using Tailored Bismuth‐Based Perovskite‐Inspired Microcrystals. Daniele Conelli, et al. ChemSusChem. 2025 Sep 18;18(20). PMC12548941, F4
Pathway figure: Computed reaction energy profiles for the oxidation of BA under various conditions
